Caption: Abbreviated schematic of metabolic pathways leading to the de novo biosynthesis of RNA and DNA precursors. Purines are synthesized from a branchpoint intermediate, inosine monophosphate (IMP). In the primidine pathway, deoxyuridine and deoxythymidine intermedates are made from deoxycytidine diposphate. ATP, is predominantly synthesized from ADP in the mitochondria, and is the most used cofactor in the cell. Deoxynucleotides are made from ribonucleotides.
Paper: Genomic and Epigenomic Instability, Fragile Sites, Schizophrenia and Autism. Cassandra L. Smith, et al. Curr Genomics. 2010 Sep;11(6):447-469. PMC3018726, F11
Pathway figure: Abbreviated schematic of metabolic pathways leading to the de novo biosynthesis of RNA and DNA precursors
